MNXR187173: reaction in the MetaNetX namespace

Reaction: 2-oxoglutarate + a primary alkyl sulfate ester + O2 = CO2 + succinate + Aldehydes + sulfate
Not balanced or not checked.
EC numbers: 1.14.11.M6

The same reaction in each source database:
- ModelSEED rxn46951: O2 + 2-Oxoglutarate + Primary-Alkyl-Sulfate-Esters = CO2 + Succinate + Sulfate + H+ + Aldehydes
